One subsystem of iECOK1_1307, a genome-scale metabolic model of Escherichia coli IHE3034: 172 reactions and 149 genes.

1. Alpha-amylase
   1,4-alpha-D-glucan → Maltohexaose  (cytosol)
   Genes: amyA [ECOK1_2045]
   MetaNetX MNXR95153

2. Amylomaltase (maltohexaose), EC 2.4.1.25
   Maltose + Maltohexaose → D-Glucose + Maltoheptaose  (cytosol)
   Genes: malQ [ECOK1_3831]
   MetaNetX MNXR95803

3. D-glucose O-acetyltransferase, EC 2.3.1.79
   Acetyl-CoA + D-Glucose ⇌ 6-Acetyl-D-glucose + CoA  (cytosol)
   Genes: maa [ECOK1_0441]
   MetaNetX MNXR143129

4. Xylose isomerase, EC 5.3.1.5
   D-Glucose ⇌ D-Fructose  (cytosol)
   Genes: xylA [ECOK1_4012]
   Rhea 28546, 28547; KEGG R00307; MetaNetX MNXR105254

5. Hexokinase (D-fructose:ATP), EC 2.7.1.1, 2.7.1.4
   ATP + D-Fructose → ADP + D-Fructose 6-phosphate + H+  (cytosol)
   Genes: mak [ECOK1_0374]
   KEGG R00867; MetaNetX MNXR100614

6. Allulose 6-phosphate epimerase, EC 5.1.3.-
   Allulose 6-phosphate ⇌ D-Fructose 6-phosphate  (cytosol)
   Genes: rpe [ECOK1_4598]
   KEGG R09031; MetaNetX MNXR95774

7. D-fructose 6-phosphate phosphatase
   D-Fructose 6-phosphate + H2O → D-Fructose + Phosphate  (cytosol)
   Genes: supH [ECOK1_0824]
   MetaNetX MNXR99077

8. Mannose-6-phosphate isomerase, EC 5.3.1.8
   D-Mannose 6-phosphate ⇌ D-Fructose 6-phosphate  (cytosol)
   Genes: manA [ECOK1_1731]
   KEGG R01819; MetaNetX MNXR101382

9. Mannitol-1-phosphate 5-dehydrogenase, EC 1.1.1.17
   D-Mannitol 1-phosphate + NAD+ ⇌ D-Fructose 6-phosphate + H+ + NADH  (cytosol)
   Genes: mtlD [ECOK1_4041]
   Rhea 19664, 19663; KEGG R02703; MetaNetX MNXR101311

10. Sorbitol-6-phosphate dehydrogenase, EC 1.1.1.140
   NAD+ + D-Sorbitol 6-phosphate ⇌ D-Fructose 6-phosphate + H+ + NADH  (cytosol)
   Genes: srlD [ECOK1_3077]
   Rhea 19840, 19839; KEGG R05607; MetaNetX MNXR104285

11. Maltodextrin glucosidase (maltoheptaose), EC 3.2.1.20
   H2O + Maltoheptaose → D-Glucose + Maltohexaose  (cytosol)
   Genes: malZ [ECOK1_0383]
   MetaNetX MNXR101623

12. Maltodextrin glucosidase (maltohexaose), EC 3.2.1.20
   H2O + Maltohexaose → D-Glucose + Maltopentaose  (cytosol)
   Genes: malZ [ECOK1_0383]
   MetaNetX MNXR101622

13. Amylomaltase (maltopentaose), EC 2.4.1.25
   Maltose + Maltopentaose → D-Glucose + Maltohexaose  (cytosol)
   Genes: malQ [ECOK1_3831]
   MetaNetX MNXR95802

14. Maltodextrin phosphorylase (maltohexaose), EC 2.4.1.1
   Maltohexaose + Phosphate ⇌ D-Glucose 1-phosphate + Maltopentaose  (cytosol)
   Genes: malP [ECOK1_3832]
   Rhea 29683, 29684; MetaNetX MNXR101633

15. Maltodextrin phosphorylase (maltopentaose), EC 2.4.1.1
   Maltopentaose + Phosphate ⇌ D-Glucose 1-phosphate + Maltotetraose  (cytosol)
   Genes: malP [ECOK1_3832]
   Rhea 29650, 29647; MetaNetX MNXR101632

16. Maltodextrin phosphorylase (maltoheptaose), EC 2.4.1.1
   Maltoheptaose + Phosphate ⇌ D-Glucose 1-phosphate + Maltohexaose  (cytosol)
   Genes: malP [ECOK1_3832]
   MetaNetX MNXR101634

17. Phosphoglucomutase, EC 5.4.2.2, 5.4.2.8, 5.4.2.5
   D-Glucose 1-phosphate ⇌ D-Glucose 6-phosphate  (cytosol)
   Genes: ECOK1_3060 or pgm [ECOK1_0699]
   KEGG R08639; MetaNetX MNXR102548

18. Alpha,alpha-trehalose-phosphate synthase (UDP-forming), EC 2.4.1.15
   D-Glucose 6-phosphate + UDPglucose → H+ + Alpha,alpha'-Trehalose 6-phosphate + UDP  (cytosol)
   Genes: otsA [ECOK1_2012]
   Rhea 18890, 18891; KEGG R00836, R06043; MetaNetX MNXR143415

19. Trehalose-6-phosphate hydrolase, EC 3.2.1.93, 3.2.1.122
   H2O + Alpha,alpha'-Trehalose 6-phosphate → D-Glucose 6-phosphate + D-Glucose  (cytosol)
   Genes: treC [ECOK1_4756]
   Rhea 23009, 23010; KEGG R06113, R00837; MetaNetX MNXR104925

20. Trehalose-phosphatase, EC 3.1.3.12
   H2O + Alpha,alpha'-Trehalose 6-phosphate → Phosphate + Trehalose  (cytosol)
   Genes: otsB [ECOK1_2013]
   Rhea 23420, 23423; KEGG R02778, R06228; MetaNetX MNXR104926

21. Alpha,alpha-trehalase, EC 3.2.1.28
   H2O + Trehalose → 2 D-Glucose  (cytosol)
   Genes: ECOK1_3959
   Rhea 20868, 20869; KEGG R00010, R06103; MetaNetX MNXR95163

22. UDPglucose--hexose-1-phosphate uridylyltransferase, EC 2.7.7.12
   Alpha-D-Galactose 1-phosphate + UDPglucose ⇌ D-Glucose 1-phosphate + UDPgalactose  (cytosol)
   Genes: galT [ECOK1_0758]
   Rhea 13989, 13991; KEGG R00955; MetaNetX MNXR143436

23. UDPglucose 4-epimerase, EC 5.1.3.2
   UDPglucose ⇌ UDPgalactose  (cytosol)
   Genes: galE [ECOK1_0759]
   Rhea 22170, 22168; KEGG R00291; MetaNetX MNXR143428

24. Amylomaltase (maltotetraose), EC 2.4.1.25
   Maltose + Maltotetraose → D-Glucose + Maltopentaose  (cytosol)
   Genes: malQ [ECOK1_3831]
   MetaNetX MNXR95801

25. Maltodextrin glucosidase (maltopentaose), EC 3.2.1.20, 3.2.1.74
   H2O + Maltopentaose → D-Glucose + Maltotetraose  (cytosol)
   Genes: malZ [ECOK1_0383]
   MetaNetX MNXR101621

26. Maltodextrin glucosidase (maltotetraose)
   H2O + Maltotetraose → D-Glucose + Maltotriose  (cytosol)
   Genes: malZ [ECOK1_0383]
   MetaNetX MNXR101620

27. Amylomaltase (maltotriose), EC 2.4.1.25
   Maltose + Maltotriose → D-Glucose + Maltotetraose  (cytosol)
   Genes: malQ [ECOK1_3831]
   MetaNetX MNXR95800

28. Maltodextrin glucosidase (maltotriose), EC 3.2.1.20
   H2O + Maltotriose → D-Glucose + Maltose  (cytosol)
   Genes: malZ [ECOK1_0383]
   MetaNetX MNXR101619

29. Maltose O-acetyltransferase, EC 2.3.1.79
   Acetyl-CoA + Maltose ⇌ Acetyl-maltose + CoA  (cytosol)
   Genes: maa [ECOK1_0441]
   KEGG R01556, R06251; MetaNetX MNXR101351

30. Alpha-amylase (periplasm)
   1,4-alpha-D-glucan → Maltohexaose  (periplasm)
   Genes: malS [ECOK1_4018]
   MetaNetX MNXR95153

31. Arbutin 6-phosphate glucohydrolase, EC 3.2.1.86
   Arbutin 6-phosphate + H2O → D-Glucose 6-phosphate + Hydroquinone  (cytosol)
   Genes: bglA [ECOK1_3288]
   MetaNetX MNXR95165

32. Acetyl-CoA:acetoacetyl-CoA transferase, EC 2.8.3.9, 2.8.3.8
   Acetoacetate + Acetyl-CoA → Acetoacetyl-CoA + Acetate  (cytosol)
   Genes: pcaI [ECOK1_2456] and atoA
   Rhea 27809, 27807; KEGG R01359; MetaNetX MNXR95193

33. Arabinose-5-phosphate isomerase, EC 5.3.1.13
   D-Ribulose 5-phosphate ⇌ D-Arabinose 5-phosphate  (cytosol)
   Genes: kdsD [ECOK1_3618] or gutQ [ECOK1_3081]
   Rhea 23105, 23107; KEGG R01530; MetaNetX MNXR95132

34. N-acetylmuramate 6-phosphate hydrolase, EC 4.2.1.126
   N-acetylmuramate 6-phosphate + H2O → N-Acetyl-D-glucosamine 6-phosphate + D-Lactate  (cytosol)
   Genes: murQ [ECOK1_2743]
   Rhea 26411, 26410; KEGG R08555; MetaNetX MNXR95273

35. N-acetylglucosamine-6-phosphate deacetylase, EC 3.5.1.25
   N-Acetyl-D-glucosamine 6-phosphate + H2O → Acetate + D-Glucosamine 6-phosphate  (cytosol)
   Genes: nagA [ECOK1_0677]
   Rhea 22936, 22938; KEGG R02059; MetaNetX MNXR95528

36. Glucosamine-6-phosphate deaminase, EC 3.5.99.6
   D-Glucosamine 6-phosphate + H2O → D-Fructose 6-phosphate + Ammonium  (cytosol)
   Genes: nagB [ECOK1_0678]
   KEGG R00765; MetaNetX MNXR99905

37. N-acetylmannosamine 6-phosphate epimerase, EC 5.1.3.9
   N-Acetyl-D-mannosamine 6-phosphate ⇌ N-Acetyl-D-glucosamine 6-phosphate  (cytosol)
   Genes: ECOK1_3637
   Rhea 25259, 25257; KEGG R02087; MetaNetX MNXR95804

38. N-Acetylneuraminate lyase, EC 4.1.3.3
   N-Acetylneuraminate → N-Acetyl-D-mannosamine + Pyruvate  (cytosol)
   Genes: nanA [ECOK1_3639]
   Rhea 23297, 23298; KEGG R01811; MetaNetX MNXR95296

39. N-acetyl-D-mannosamine kinase, EC 2.7.1.60
   N-Acetyl-D-mannosamine + ATP → N-Acetyl-D-mannosamine 6-phosphate + ADP + H+  (cytosol)
   Genes: ECOK1_3636
   Rhea 25253, 25256; KEGG R02705; MetaNetX MNXR95805

40. 2-dehydro-3-deoxy-6-phosphogalactonate aldolase, EC 4.1.2.21, 4.1.2.55
   2-Dehydro-3-deoxy-D-galactonate 6-phosphate ⇌ Glyceraldehyde 3-phosphate + Pyruvate  (cytosol)
   Genes: dgoA
   Rhea 24464, 24466; KEGG R01064; MetaNetX MNXR97220

41. Tagatose-bisphosphate aldolase, EC 4.1.2.40
   D-Tagatose 1,6-biphosphate ⇌ Dihydroxyacetone phosphate + Glyceraldehyde 3-phosphate  (cytosol)
   Genes: (ECOK1_3554 and agaY [ECOK1_3561]) or (ECOK1_2324 and ECOK1_2325)
   Rhea 22949, 22950; KEGG R01069; MetaNetX MNXR104798

42. L-fuculose 1-phosphate aldolase, EC 4.1.2.17
   L-Fuculose 1-phosphate ⇌ Dihydroxyacetone phosphate + L-Lactaldehyde  (cytosol)
   Genes: ECOK1_3113 or fucA [ECOK1_3176]
   Rhea 12934, 12936; KEGG R02262; MetaNetX MNXR99470

43. Glycerol-3-phosphate dehydrogenase (NADP), EC 1.1.1.94
   Glycerol 3-phosphate + NADP+ ⇌ Dihydroxyacetone phosphate + H+ + NADPH  (cytosol)
   Genes: ECOK1_4052
   Rhea 11096, 11099; KEGG R00844; MetaNetX MNXR99877

44. Rhamnulose-1-phosphate aldolase, EC 4.1.2.19
   L-Rhamnulose 1-phosphate ⇌ Dihydroxyacetone phosphate + L-Lactaldehyde  (cytosol)
   Genes: rhaD [ECOK1_4369]
   Rhea 19689, 19691; KEGG R02263; MetaNetX MNXR104043

45. Lactaldehyde dehydrogenase, EC 1.2.1.22
   H2O + L-Lactaldehyde + NAD+ → 2 H+ + L-Lactate + NADH  (cytosol)
   Genes: aldA [ECOK1_1581]
   Rhea 14279, 14277; KEGG R01446; MetaNetX MNXR101018

46. Lacaldehyde reductase (S-propane-1,2-diol forming), EC 1.1.1.77
   H+ + L-Lactaldehyde + NADH ⇌ (S)-Propane-1,2-diol + NAD+  (cytosol)
   Genes: fucO [ECOK1_3175]
   Rhea 15936, 15935; KEGG R02258; MetaNetX MNXR95714

47. Methylisocitrate lyase, EC 4.1.3.30
   Methylisocitrate ⇌ Pyruvate + Succinate  (cytosol)
   Genes: prpB [ECOK1_0328]
   Rhea 16812, 16811; KEGG R00409; MetaNetX MNXR101415

48. Propanoyl-CoA: succinate CoA-transferase, EC 2.8.3.1
   Propanoyl-CoA + Succinate → Propionate (n-C3:0) + Succinyl-CoA  (cytosol)
   Genes: ECOK1_3304
   MetaNetX MNXR103103

49. Acetate-CoA ligase (ADP-forming), EC 6.2.1.13
   ATP + CoA + Propionate (n-C3:0) → ADP + Phosphate + Propanoyl-CoA  (cytosol)
   Genes: acsA [ECOK1_4574]
   MetaNetX MNXR95221

50. 2-methylcitrate synthase, EC 2.3.3.5
   H2O + Oxaloacetate + Propanoyl-CoA → 2-Methylcitrate + CoA + H+  (cytosol)
   Genes: prpC [ECOK1_0329]
   Rhea 23781, 23780; KEGG R00931; MetaNetX MNXR101417

51. 2-methylcitrate dehydratase, EC 4.2.1.79
   2-Methylcitrate → Cis-2-Methylaconitate + H2O  (cytosol)
   Genes: prpD [ECOK1_0330]
   Rhea 17725, 17728; KEGG R04424; MetaNetX MNXR101413

52. 2-methylisocitrate dehydratase, EC 4.2.1.99
   Cis-2-Methylaconitate + H2O ⇌ Methylisocitrate  (cytosol)
   Genes: acnB [ECOK1_0120]
   Rhea 17943, 17944; KEGG R04425; MetaNetX MNXR101580

53. Phosphate acetyltransferase, EC 2.3.1.8, 2.3.1.222
   Phosphate + Propanoyl-CoA → CoA + Propanoyl phosphate  (cytosol)
   Genes: pta [ECOK1_2530]
   Rhea 28046, 28049; KEGG R00921; MetaNetX MNXR102416

54. Propionate kinase, EC 2.7.2.15
   ADP + Propanoyl phosphate ⇌ ATP + Propionate (n-C3:0)  (cytosol)
   Genes: tdcD [ECOK1_3542]
   MetaNetX MNXR95897

55. Methylmalonyl-CoA mutase
   Succinyl-CoA → (S)-Methylmalonyl-CoA  (cytosol)
   Genes: ECOK1_3304
   MetaNetX MNXR101660

56. Methylmalonyl-CoA mutase, EC 5.4.99.2
   Succinyl-CoA → (R)-Methylmalonyl-CoA  (cytosol)
   Genes: ECOK1_3304
   Rhea 22891, 22888; KEGG R00833; MetaNetX MNXR101661

57. Adenosine hydrolase, EC 3.2.2.8, 3.2.2.7, 3.2.2.1
   Adenosine + H2O → Adenine + D-Ribose  (cytosol)
   Genes: rihC [ECOK1_0026]
   Rhea 18672, 18671; KEGG R01245; MetaNetX MNXR95459

58. Ribokinase, EC 2.7.1.15
   ATP + D-Ribose → ADP + H+ + Alpha-D-Ribose 5-phosphate  (cytosol)
   Genes: rbsK [ECOK1_4201]
   MetaNetX MNXR103431

59. Phosphopentomutase, EC 5.4.2.7, 5.4.2.2
   Alpha-D-Ribose 1-phosphate ⇌ Alpha-D-Ribose 5-phosphate  (cytosol)
   Genes: ECOK1_3793 or deoB [ECOK1_4949]
   MetaNetX MNXR103115

60. Ribose 5-phosphate phosphatase
   H2O + Alpha-D-Ribose 5-phosphate → Phosphate + D-Ribose  (cytosol)
   Genes: supH [ECOK1_0824]
   MetaNetX MNXR103410

61. Alcohol dehydrogenase (glycerol), EC 1.1.1.72, 1.1.1.21
   D-Glyceraldehyde + H+ + NADH ⇌ Glycerol + NAD+  (cytosol)
   Genes: adhC [ECOK1_0340]
   Rhea 30029, 30027; KEGG R01036; MetaNetX MNXR95709

62. Glycerol dehydrogenase, EC 1.1.1.6
   Glycerol + NAD+ → Dihydroxyacetone + H+ + NADH  (cytosol)
   Genes: gldA [ECOK1_4418]
   Rhea 13770, 13772; KEGG R01034; MetaNetX MNXR100326

63. Dihydroxyacetone phosphotransferase, EC 2.7.1.121
   Dihydroxyacetone + Phosphoenolpyruvate → Dihydroxyacetone phosphate + Pyruvate  (cytosol)
   Genes: dhaK [ECOK1_1353] and ECOK1_1352 and dhaM [ECOK1_1351] and ptsH [ECOK1_2732] and ptsI [ECOK1_2733]
   Rhea 18383, 18382; KEGG R01012; MetaNetX MNXR97364

64. Glycerol kinase, EC 2.7.1.30
   ATP + Glycerol → ADP + Glycerol 3-phosphate + H+  (cytosol)
   Genes: glpK [ECOK1_4394]
   Rhea 21644, 21645; KEGG R00847; MetaNetX MNXR100348

65. Glycerol-3-phosphatase, EC 3.1.3.2, 3.1.3.21
   Glycerol 3-phosphate + H2O → Glycerol + Phosphate  (cytosol)
   Genes: supH [ECOK1_0824]
   KEGG R00841; MetaNetX MNXR99894

66. Altronate hydrolase, EC 4.2.1.7
   D-Altronate → 2-Dehydro-3-deoxy-D-gluconate + H2O  (cytosol)
   Genes: uxaA [ECOK1_3521]
   Rhea 15959, 15960; KEGG R01540; MetaNetX MNXR138045

67. 2-dehydro-3-deoxygluconokinase, EC 2.7.1.45, 2.7.1.178
   2-Dehydro-3-deoxy-D-gluconate + ATP → 2-Dehydro-3-deoxy-D-gluconate 6-phosphate + ADP + H+  (cytosol)
   Genes: kdgK [ECOK1_3966]
   Rhea 14799, 14797; KEGG R01541; MetaNetX MNXR138209

68. Aldehyde dehydrogenase (propanal, NADP)
   H2O + NADP+ + Propanal → 2 H+ + NADPH + Propionate (n-C3:0)  (cytosol)
   Genes: aldB [ECOK1_4032]
   MetaNetX MNXR95754

69. Aldehyde dehydrogenase (butanal, NAD)
   Butanal + H2O + NAD+ → Butyrate (n-C4:0) + 2 H+ + NADH  (cytosol)
   MetaNetX MNXR95755

70. Acetyl-CoA:butyrate-CoA transferase, EC 2.8.3.8
   Acetyl-CoA + Butyrate (n-C4:0) → Acetate + Butanoyl-CoA  (cytosol)
   Genes: pcaI [ECOK1_2456] and atoA
   MetaNetX MNXR96217

71. Allose kinase, EC 2.7.1.55
   D-Allose + ATP → ADP + D-Allose 6-phosphate + H+  (cytosol)
   Genes: ECOK1_4597
   KEGG R03576; MetaNetX MNXR95765

72. Allose 6-phosphate isomerase, EC 5.3.1.6
   D-Allose 6-phosphate ⇌ Allulose 6-phosphate  (cytosol)
   Genes: rpiB [ECOK1_4603]
   Rhea 28430, 28433; KEGG R09030; MetaNetX MNXR95766

73. Allantoate amidohydrolase, EC 3.5.3.9
   Allantoate + 2 H2O + 2 H+ → CO2 + 2 Ammonium + (-)-Ureidoglycolate  (cytosol)
   Genes: allC [ECOK1_0498]
   Rhea 32279, 32281; MetaNetX MNXR95768

74. Ureidoglycolate dehydrogenase, EC 1.1.1.154, 1.1.1.350
   NAD+ + (-)-Ureidoglycolate → H+ + NADH + Oxalureate  (cytosol)
   Genes: allD [ECOK1_0499]
   Rhea 15330, 15331; KEGG R02935; MetaNetX MNXR105152

75. L-ascorbate 6-phosphate lactonase, EC 3.1.1.-
   L-ascorbate-6-phosphate + H2O → 3-keto-L-gulonate-6-phosphate + H+  (cytosol)
   Genes: ECOK1_4706
   Rhea 28803, 28804; KEGG R07677; MetaNetX MNXR138067

76. 3-keto-L-gulonate 6-phosphate decarboxylase, EC 4.1.1.85
   3-keto-L-gulonate-6-phosphate + H+ → CO2 + L-Xylulose 5-phosphate  (cytosol)
   Genes: ECOK1_4710 or sgbH [ECOK1_4029]
   Rhea 14353, 14356; KEGG R07125; MetaNetX MNXR100935

77. L-xylulose 5-phosphate 3-epimerase, EC 5.-.-.-, 5.1.3.22
   L-Xylulose 5-phosphate → L-Ribulose 5-phosphate  (cytosol)
   Genes: ulaE [ECOK1_4711]
   Rhea 18498, 18500; KEGG R03244; MetaNetX MNXR105224

78. L-ribulose-phosphate 4-epimerase, EC 5.1.3.4
   L-Ribulose 5-phosphate ⇌ D-Xylulose 5-phosphate  (cytosol)
   Genes: ulaF [ECOK1_4712] or sgbE [ECOK1_4031] or araD [ECOK1_0060]
   Rhea 22370, 22371; KEGG R05850; MetaNetX MNXR103434

79. L-arabinose isomerase, EC 5.3.1.4, 5.3.1.5
   L-Arabinose ⇌ L-Ribulose  (cytosol)
   Genes: araA [ECOK1_0061]
   MetaNetX MNXR95922

80. L-ribulokinase (L-ribulose), EC 2.7.1.16
   ATP + L-Ribulose → ADP + H+ + L-Ribulose 5-phosphate  (cytosol)
   Genes: araB [ECOK1_0062]
   Rhea 22075, 22072; KEGG R02439; MetaNetX MNXR103433

81. 2,3-diaminopropionate amonnia lyase, EC 4.3.1.15
   2,3-diaminopropionate + H2O → 2 Ammonium + Pyruvate  (cytosol)
   Genes: ECOK1_3257
   Rhea 22085, 22087; KEGG R00195; MetaNetX MNXR97138

82. Diacetylchitobiose-6-phosphate hydrolase
   Diacetylchitobiose-6-phosphate + H2O → N-Acetyl-D-glucosamine 6-phosphate + N-Acetyl-D-glucosamine  (cytosol)
   Genes: chbF [ECOK1_1854]
   MetaNetX MNXR96671

83. Cytidine hydrolase, EC 3.2.2.3, 3.2.2.8
   Cytidine + H2O → Cytosine + D-Ribose  (cytosol)
   Genes: ECOK1_2394 or ECOK1_0654 or rihC [ECOK1_0026]
   Rhea 27958, 27959; KEGG R02137; MetaNetX MNXR97040

84. Dihydropteridine reductase, EC 1.5.1.34
   6,7-Dihydropteridine + 3 H+ + NADPH → NADP+ + 5,6,7,8-tetrahydropteridine  (cytosol)
   Genes: nfnB [ECOK1_0587]
   Rhea 17867, 17866; KEGG R07355; MetaNetX MNXR97443 Closed in the default model.

85. Dihydropteridine reductase (NADH), EC 1.5.1.34
   6,7-Dihydropteridine + 3 H+ + NADH → NAD+ + 5,6,7,8-tetrahydropteridine  (cytosol)
   Genes: nfnB [ECOK1_0587]
   Rhea 17871, 17869; KEGG R07354; MetaNetX MNXR97444 Closed in the default model.

86. L-fucose isomerase, EC 5.3.1.3
   L-Fucose ⇌ L-fuculose  (cytosol)
   Genes: fucI [ECOK1_3178]
   MetaNetX MNXR99468

87. L-fuculokinase, EC 2.7.1.51
   ATP + L-fuculose → ADP + L-Fuculose 1-phosphate + H+  (cytosol)
   Genes: fucK [ECOK1_3179]
   Rhea 12376, 12378; KEGG R03241; MetaNetX MNXR99469

88. Fructose-1-phosphate kinase, EC 2.7.1.56
   ATP + D-Fructose 1-phosphate → ADP + D-Fructose 1,6-bisphosphate + H+  (cytosol)
   Genes: fruK [ECOK1_2400]
   Rhea 14216, 14213; MetaNetX MNXR99652

89. 2,5-diketo-D-gluconate reductase
   2,5-diketo-D-gluconate + H+ + NADPH → 2-Dehydro-L-gulonate + NADP+  (cytosol)
   Genes: dkgB [ECOK1_0210] or dkgA [ECOK1_3428]
   MetaNetX MNXR97489

90. 2-Dehydro-L-gulonate reductase to gluconate (NADH)
   2-Dehydro-L-gulonate + H+ + NADH → D-Gluconate + NAD+  (cytosol)
   Genes: tkrA [ECOK1_3999]
   MetaNetX MNXR94785

91. 5-dehydro-D-gluconate reductase, EC 1.1.1.69
   5-Dehydro-D-gluconate + H+ + NADPH ⇌ D-Gluconate + NADP+  (cytosol)
   Genes: idnO [ECOK1_4783]
   Rhea 23937, 23939; KEGG R01740; MetaNetX MNXR95065

92. Gluconokinase, EC 2.7.1.12
   ATP + D-Gluconate → 6-Phospho-D-gluconate + ADP + H+  (cytosol)
   Genes: idnK [ECOK1_4785] or gntK [ECOK1_3861]
   Rhea 19434, 19436; KEGG R01737; MetaNetX MNXR100390

93. 2-Dehydro-L-gulonate reductase to gluconate (NADPH)
   2-Dehydro-L-gulonate + H+ + NADPH → D-Gluconate + NADP+  (cytosol)
   Genes: tkrA [ECOK1_3999]
   MetaNetX MNXR94786

94. 2-dehydro-L-gulonate reductase (NADH)
   2-Dehydro-L-gulonate + H+ + NADH → L-Idonate + NAD+  (cytosol)
   Genes: tkrA [ECOK1_3999]
   MetaNetX MNXR94787

95. L-idonate 5-dehydrogenase, EC 1.1.1.264, 1.1.1.366
   5-Dehydro-D-gluconate + H+ + NADH ⇌ L-Idonate + NAD+  (cytosol)
   Genes: idnD [ECOK1_4784]
   Rhea 21175, 21173; KEGG R05683; MetaNetX MNXR100801

96. 2-dehydro-L-gulonate reductase (NADPH)
   2-Dehydro-L-gulonate + H+ + NADPH → L-Idonate + NADP+  (cytosol)
   Genes: tkrA [ECOK1_3999]
   MetaNetX MNXR94788

97. Glycerol-2-phosphate phosphatase, EC 3.1.3.19
   Glycerol 2-phosphate + H2O → Glycerol + Phosphate  (cytosol)
   Genes: suhB [ECOK1_2882]
   Rhea 13106, 13108; KEGG R01043; MetaNetX MNXR99852

98. 2,5-diketo-D-gluconate reductase (NADH)
   2,5-diketo-D-gluconate + H+ + NADH → 5-Dehydro-D-gluconate + NAD+  (cytosol)
   Genes: tkrA [ECOK1_3999]
   Rhea 30103, 30105; MetaNetX MNXR97490

99. L-indonate 5-dehydrogenase (NADP), EC 1.1.1.264
   5-Dehydro-D-gluconate + H+ + NADPH → L-Idonate + NADP+  (cytosol)
   Genes: idnD [ECOK1_4784]
   Rhea 21176, 21179; KEGG R05684; MetaNetX MNXR100802

100. Glycerol 2-phosphate phosphatase (periplasmic), EC 3.1.3.19
   Glycerol 2-phosphate + H2O → Glycerol + Phosphate  (periplasm)
   Genes: aphA [ECOK1_4556]
   Rhea 13106, 13108; KEGG R01043; MetaNetX MNXR99852

101. 2,5-diketo-D-gluconate reductase (NADPH), EC 1.1.1.215
   2,5-diketo-D-gluconate + H+ + NADPH → 5-Dehydro-D-gluconate + NADP+  (cytosol)
   Genes: tkrA [ECOK1_3999]
   Rhea 27637, 27635; KEGG R08879; MetaNetX MNXR97491

102. Galactarate dehydratase, EC 4.2.1.42
   D-Galactarate → 5-Dehydro-4-deoxy-D-glucarate + H2O  (cytosol)
   Genes: garD [ECOK1_3552]
   Rhea 16008, 16006; KEGG R05608; MetaNetX MNXR99955

103. 5-dehydro-4-deoxyglucarate aldolase, EC 4.1.2.20
   5-Dehydro-4-deoxy-D-glucarate → 2-Hydroxy-3-oxopropanoate + Pyruvate  (cytosol)
   Genes: garL [ECOK1_3549]
   Rhea 27727, 27726; KEGG R02754; MetaNetX MNXR100219

104. Hydroxypyruvate isomerase, EC 5.3.1.22
   Hydroxypyruvate ⇌ 2-Hydroxy-3-oxopropanoate  (cytosol)
   Genes: hyi [ECOK1_0491]
   Rhea 11955, 11954; KEGG R01394; MetaNetX MNXR100692

105. Tartronate semialdehyde reductase, EC 1.1.1.60
   2-Hydroxy-3-oxopropanoate + H+ + NADH ⇌ (R)-Glycerate + NAD+  (cytosol)
   Genes: ECOK1_0492 or garR [ECOK1_3548]
   Rhea 18846, 18845; KEGG R01745; MetaNetX MNXR100682

106. L-galactonate oxidoreductase, EC 1.1.1.
   L-Galactonate + NAD+ → H+ + NADH + D-Tagaturonate  (cytosol)
   Genes: ECOK1_4867
   Rhea 30184, 30186; MetaNetX MNXR99956

107. Glucuronate isomerase (D-galacturonate), EC 5.3.1.12
   D-Galacturonate ⇌ D-Tagaturonate  (cytosol)
   Genes: uxaC [ECOK1_3522]
   KEGG R01983; MetaNetX MNXR100469

108. Tagaturonate reductase, EC 1.1.1.58
   D-Altronate + NAD+ ⇌ H+ + NADH + D-Tagaturonate  (cytosol)
   Genes: uxaB [ECOK1_1668]
   Rhea 17816, 17814; KEGG R02555; MetaNetX MNXR104710

109. Galactonate dehydratase, EC 4.2.1.140, 4.2.1.6
   D-Galactonate → 2-Dehydro-3-deoxy-D-galactonate + H2O  (cytosol)
   Genes: ECOK1_4141
   Rhea 18651, 18652; KEGG R03033; MetaNetX MNXR99957

110. 2-dehydro-3-deoxygalactonokinase, EC 2.7.1.58, 2.7.1.178
   2-Dehydro-3-deoxy-D-galactonate + ATP → 2-Dehydro-3-deoxy-D-galactonate 6-phosphate + ADP + H+  (cytosol)
   Genes: dgoK [ECOK1_4143]
   Rhea 16527, 16525; KEGG R03387; MetaNetX MNXR97213

111. Aldose-1-epimerase, EC 5.1.3.3
   Beta D-Galactose → D-Galactose  (periplasm)
   Genes: galM [ECOK1_0756]
   Rhea 28677, 28675; MetaNetX MNXR99987

112. A-galactosidase (melibiose), EC 3.2.1.22
   H2O + Melibiose → D-Galactose + D-Glucose  (cytosol)
   Genes: melA [ECOK1_4632]
   MetaNetX MNXR138470

113. Galactokinase, EC 2.7.1.6
   ATP + D-Galactose ⇌ ADP + Alpha-D-Galactose 1-phosphate + H+  (cytosol)
   Genes: wcaK [ECOK1_2273] or galK [ECOK1_0757]
   Rhea 13556, 13554; KEGG R01092; MetaNetX MNXR99985

114. Glucarate dehydratase, EC 4.2.1.40
   D-Glucarate → 5-Dehydro-4-deoxy-D-glucarate + H2O  (cytosol)
   Genes: ECOK1_3163 or ECOK1_3162
   Rhea 14574, 14576; KEGG R02752; MetaNetX MNXR100220

115. Galactitol-1-phosphate dehydrogenase, EC 1.1.1.251
   Galactitol 1-phosphate + NAD+ ⇌ H+ + NADH + D-Tagatose 6-phosphate  (cytosol)
   Genes: ECOK1_2320
   KEGG R05571; MetaNetX MNXR100275

116. Phosphofructokinase, EC 2.7.1.11, 2.7.1.144, 2.7.1.56
   ATP + D-Tagatose 6-phosphate → ADP + H+ + D-Tagatose 1,6-biphosphate  (cytosol)
   Genes: pfkA [ECOK1_4384]
   Rhea 12420, 12421; KEGG R03236; MetaNetX MNXR102509

117. 2,3 dioxo-L-gulonate reductase, EC 1.1.1.130
   2,3-Dioxo-L-gulonate + H+ + NADH → 3-Dehydro-L-gulonate + NAD+  (cytosol)
   Genes: dlgD [ECOK1_4022]
   Rhea 21927, 21925; KEGG R02637; MetaNetX MNXR97688

118. 3-keto-L-gulonate kinase, EC 2.7.1.53
   3-Dehydro-L-gulonate + ATP → 3-keto-L-gulonate-6-phosphate + ADP + H+  (cytosol)
   Genes: lyx [ECOK1_4028]
   Rhea 28222, 28223; KEGG R07127; MetaNetX MNXR94909

119. Glucuronate isomerase (D-glucuronate), EC 5.3.1.12
   D-Glucuronate ⇌ D-Fructuronate  (cytosol)
   Genes: uxaC [ECOK1_3522]
   Rhea 13051, 13050; KEGG R01482; MetaNetX MNXR100468

120. Mannonate oxidoreductase, EC 1.1.1.57
   D-Mannonate + NAD+ ⇌ D-Fructuronate + H+ + NADH  (cytosol)
   Genes: ECOK1_4822
   Rhea 15729, 15732; KEGG R02454; MetaNetX MNXR101389

121. D(-)-tartrate dehydratase, EC 4.2.1.81
   D-tartrate → H2O + Oxaloacetate  (cytosol)
   Genes: fumA [ECOK1_1730]
   Rhea 18289, 18291; KEGG R00340; MetaNetX MNXR97802

122. B-galactosidase, EC 3.2.1.23, 3.2.1.108
   H2O + Lactose → D-Galactose + D-Glucose  (cytosol)
   Genes: lacZ [ECOK1_0336]
   Rhea 10077, 10078; KEGG R06114, R01100; MetaNetX MNXR101000

123. B-galactosidase, EC 3.2.1.23, 3.2.1.108
   H2O + Lactose → D-Galactose + D-Glucose  (periplasm)
   Genes: bglX [ECOK1_2363]
   Rhea 10077, 10078; KEGG R06114, R01100; MetaNetX MNXR101000

124. Hydroxypyruvate reductase (NADH), EC 1.1.1.26, 1.1.1.29, 1.1.1.81
   H+ + Hydroxypyruvate + NADH → (R)-Glycerate + NAD+  (cytosol)
   Genes: ECOK1_1138 or tkrA [ECOK1_3999]
   Rhea 17906, 17907; KEGG R01388; MetaNetX MNXR100325

125. Hydroxypyruvate reductase (NADPH), EC 1.1.1.79, 1.1.1.81
   H+ + Hydroxypyruvate + NADPH → (R)-Glycerate + NADP+  (cytosol)
   Genes: ECOK1_1138 or tkrA [ECOK1_3999]
   Rhea 18660, 18659; KEGG R01392; MetaNetX MNXR100336

126. Acetyl-CoA:hexanoate-CoA transferase, EC 2.8.3.8
   Acetyl-CoA + Hexanoate (n-C6:0) → Acetate + Hexanoyl-CoA (n-C6:0CoA)  (cytosol)
   Genes: pcaI [ECOK1_2456] and atoA
   MetaNetX MNXR100751

127. Lyxose isomerase, EC 5.3.1.-
   L-Lyxose → L-Xylulose  (cytosol)
   Genes: rhaA [ECOK1_4370]
   KEGG R01906; MetaNetX MNXR138561

128. L-xylulokinase, EC 2.7.1.53
   ATP + L-Xylulose → ADP + H+ + L-Xylulose 5-phosphate  (cytosol)
   Genes: araB [ECOK1_0062] or lyx [ECOK1_4028]
   Rhea 18871, 18872; KEGG R01901; MetaNetX MNXR138925

129. Malate decarboxylating oxidoreductase (decarboxylating), EC 1.1.1.83
   D-Malate + NAD+ → CO2 + NADH + Pyruvate  (cytosol)
   Genes: dmlA
   Rhea 18366, 18365; KEGG R00215; MetaNetX MNXR101339

130. D-mannonate hydrolyase, EC 4.2.1.8
   D-Mannonate → 2-Dehydro-3-deoxy-D-gluconate + H2O  (cytosol)
   Genes: uxuA [ECOK1_4821]
   Rhea 20098, 20097; KEGG R05606; MetaNetX MNXR138624

131. 2-Oxobutanoate formate lyase, EC 2.3.1.54
   2-Oxobutanoate + CoA → Formate + Propanoyl-CoA  (cytosol)
   Genes: ((pflA [ECOK1_0925] and pflB [ECOK1_3541]) and grcA [ECOK1_2923]) or (pflA [ECOK1_0925] and pflB [ECOK1_3541])
   Rhea 28055, 28056; KEGG R06987; MetaNetX MNXR102135

132. Formyl-CoA Transferase, EC 2.8.3.16
   Formyl-CoA(4-) + Oxalate ⇌ Formate + Oxalyl-CoA  (cytosol)
   Genes: frc [ECOK1_2690]
   Rhea 16546, 16545; KEGG R07290; MetaNetX MNXR99616

133. Oxalyl-CoA decarboxylase, EC 4.1.1.8
   H+ + Oxalyl-CoA → CO2 + Formyl-CoA(4-)  (cytosol)
   Genes: ECOK1_2689
   Rhea 19335, 19336; KEGG R01908; MetaNetX MNXR102239

134. Phosphoglycolate phosphatase, EC 3.1.3.18
   2-Phosphoglycolate + H2O → Glycolate + Phosphate  (cytosol)
   Genes: gph [ECOK1_3798]
   Rhea 14369, 14371; KEGG R01334; MetaNetX MNXR102543

135. Glycolate oxidase
   Glycolate + Ubiquinone-8 → Glyoxylate + Ubiquinol-8  (cytosol)
   Genes: glcD [ECOK1_3391] and glcF [ECOK1_3389] and glcE [ECOK1_3390]
   MetaNetX MNXR100339

136. Glycolate oxidase
   Glycolate + Menaquinone 8 → Glyoxylate + Menaquinol 8  (cytosol)
   Genes: glcD [ECOK1_3391] and glcF [ECOK1_3389] and glcE [ECOK1_3390]
   MetaNetX MNXR100340

137. Glycolate oxidase
   2-Demethylmenaquinone 8 + Glycolate → 2-Demethylmenaquinol 8 + Glyoxylate  (cytosol)
   Genes: glcD [ECOK1_3391] and glcF [ECOK1_3389] and glcE [ECOK1_3390]
   MetaNetX MNXR100341

138. Phytase (periplasm)
   6 H2O + Myo-Inositol hexakisphosphate → Myo-Inositol + 6 Phosphate  (periplasm)
   Genes: appA [ECOK1_1042]
   MetaNetX MNXR102659

139. Phosphopentomutase 2 (deoxyribose), EC 5.4.2.7
   2-Deoxy-D-ribose 1-phosphate ⇌ 2-Deoxy-D-ribose 5-phosphate  (cytosol)
   Genes: deoB [ECOK1_4949]
   Rhea 25208, 27660; KEGG R02749; MetaNetX MNXR103116

140. Deoxyribose-phosphate aldolase, EC 4.1.2.4
   2-Deoxy-D-ribose 5-phosphate → Acetaldehyde + Glyceraldehyde 3-phosphate  (cytosol)
   Genes: deoC [ECOK1_4947]
   Rhea 12823, 12822; KEGG R01066; MetaNetX MNXR97787

141. Aldehyde dehydrogenase (acetaldehyde, NADP), EC 1.2.1.4, 1.2.1.-, 1.2.1.5
   Acetaldehyde + H2O + NADP+ → Acetate + 2 H+ + NADPH  (cytosol)
   Genes: aldB [ECOK1_4032]
   Rhea 25298, 25300; KEGG R00711; MetaNetX MNXR95750

142. Phosphomannomutase, EC 5.4.2.8
   D-Mannose 1-phosphate ⇌ D-Mannose 6-phosphate  (cytosol)
   Genes: cpsG [ECOK1_2276]
   Rhea 11141, 11143; KEGG R01818; MetaNetX MNXR101729

143. Mannose 6-phosphate phosphatase
   H2O + D-Mannose 6-phosphate → D-Mannose + Phosphate  (cytosol)
   Genes: supH [ECOK1_0824]
   Rhea 28556, 28557; MetaNetX MNXR101671

144. Hexokinase (D-mannose:ATP), EC 2.7.1.1, 2.7.1.7
   ATP + D-Mannose → ADP + H+ + D-Mannose 6-phosphate  (cytosol)
   Rhea 11028, 11030; KEGG R01326; MetaNetX MNXR95795

145. L-rhamnose isomerase, EC 5.3.1.14
   L-Rhamnose ⇌ L-Rhamnulose  (cytosol)
   Genes: rhaA [ECOK1_4370]
   Rhea 23161, 23163; KEGG R02437; MetaNetX MNXR104038

146. Rhamnulokinase, EC 2.7.1.5
   ATP + L-Rhamnulose → ADP + H+ + L-Rhamnulose 1-phosphate  (cytosol)
   Genes: rhaB [ECOK1_4371]
   Rhea 20119, 20117; KEGG R03014; MetaNetX MNXR104039

147. Ribose 1-phosphokinase
   ATP + Alpha-D-Ribose 1-phosphate → ADP + H+ + D-Ribose 1,5-bisphosphate  (cytosol)
   Rhea 29776, 29775; MetaNetX MNXR103408

148. Ribose-1,5-bisphosphokinase, EC 2.7.4.23
   ATP + D-Ribose 1,5-bisphosphate → ADP + 5-Phospho-alpha-D-ribose 1-diphosphate  (cytosol)
   Genes: phnN [ECOK1_4607]
   Rhea 20110, 20111; KEGG R06836; MetaNetX MNXR103407

149. Ribose 5-phosphate phosphatase
   H2O + Alpha-D-Ribose 5-phosphate → Phosphate + D-Ribose  (periplasm)
   Genes: aphA [ECOK1_4556]
   MetaNetX MNXR103410

150. L(+)-tartrate dehydratase, EC 4.2.1.32
   L-tartrate → H2O + Oxaloacetate  (cytosol)
   Genes: ddtA [ECOK1_3492] and ttdB [ECOK1_3493]
   Rhea 15413, 15416; KEGG R00339; MetaNetX MNXR104718

151. Taurine dioxygenase, EC 1.14.11.17
   2-Oxoglutarate + O2 + Taurine → Aminoacetaldehyde + CO2 + H+ + Sulfite + Succinate  (cytosol)
   Genes: tauD [ECOK1_0350]
   Rhea 15909, 15910; KEGG R05320; MetaNetX MNXR104730

152. Alpha,alpha-trehalase (periplasm), EC 3.2.1.28
   H2O + Trehalose → 2 D-Glucose  (periplasm)
   Genes: treA [ECOK1_1348]
   Rhea 20868, 20869; KEGG R00010, R06103; MetaNetX MNXR95163

153. UDP-N-acetyl-D-galactosamine pyrophosphohydrolase (periplasm), EC 3.6.1.45
   H2O + UDP-N-acetyl-D-galactosamine → N-Acetyl-D-galactosamine 1-phosphate + 2 H+ + UMP  (periplasm)
   Genes: ushA [ECOK1_0462]
   MetaNetX MNXR105017

154. N-acetyl-D-galactosamine 1-phosphatase (periplasm), EC 3.1.3.10
   N-Acetyl-D-galactosamine 1-phosphate + H2O → N-Acetyl-D-galactosamine + Phosphate  (periplasm)
   MetaNetX MNXR95233

155. UDP-N-acetyl-D-glucosamine pyrophosphohydrolase (periplasm), EC 3.6.1.45
   H2O + UDP-N-acetyl-D-glucosamine → N-Acetyl-D-glucosamine 1-phosphate + 2 H+ + UMP  (periplasm)
   Genes: ushA [ECOK1_0462]
   MetaNetX MNXR105020

156. N-acetyl-D-glucosamine 1-phosphatase (periplasm), EC 3.1.3.10
   N-Acetyl-D-glucosamine 1-phosphate + H2O → N-Acetyl-D-glucosamine + Phosphate  (periplasm)
   MetaNetX MNXR95245

157. Uridine hydrolase, EC 3.2.2.3
   H2O + Uridine → D-Ribose + Uracil  (cytosol)
   Genes: ECOK1_2394 or ECOK1_0654 or rihC [ECOK1_0026]
   Rhea 15580, 15578; KEGG R01080; MetaNetX MNXR105161

158. UDPgalactose pyrophosphohydrolase, EC 3.6.1.45
   H2O + UDPgalactose → Alpha-D-Galactose 1-phosphate + 2 H+ + UMP  (periplasm)
   Genes: ushA [ECOK1_0462]
   MetaNetX MNXR105060

159. D-galactose 1-phosphatase, EC 3.1.3.94
   Alpha-D-Galactose 1-phosphate + H2O → D-Galactose + Phosphate  (periplasm)
   Genes: agp [ECOK1_1054]
   Rhea 29316, 29317; KEGG R10622; MetaNetX MNXR99922

160. UDPglucose pyrophosphohydrolase, EC 3.6.1.8, 3.6.1.45, 3.6.1.9
   H2O + UDPglucose → D-Glucose 1-phosphate + 2 H+ + UMP  (periplasm)
   Genes: ushA [ECOK1_0462]
   Rhea 29558, 29557; KEGG R00287; MetaNetX MNXR143430

161. UDP-D-glucuronate pyrophosphohydrolase (periplasm)
   H2O + UDP-D-glucuronate → D-Glucuronate 1-phosphate + 2 H+ + UMP  (periplasm)
   Genes: ushA [ECOK1_0462]
   Rhea 29562, 29559; MetaNetX MNXR105055

162. Glucuronate 1-phosphate phosphatase (periplasm)
   D-Glucuronate 1-phosphate + H2O → D-Glucuronate + Phosphate  (periplasm)
   MetaNetX MNXR100480

163. Xylose isomerase, EC 5.3.1.5
   D-Xylose ⇌ D-Xylulose  (cytosol)
   Genes: xylA [ECOK1_4012]
   Rhea 22818, 22816; KEGG R01432; MetaNetX MNXR105253

164. Xylulokinase, EC 2.7.1.17
   ATP + D-Xylulose → ADP + H+ + D-Xylulose 5-phosphate  (cytosol)
   Genes: araB [ECOK1_0062] or xylB [ECOK1_4011]
   Rhea 10966, 10965; KEGG R01639; MetaNetX MNXR105255

165. D Tagatose 1 phosphate kinase
   ATP + D-Tagatose-1-phosphate → ADP + H+ + D-Tagatose 1,6-biphosphate  (cytosol)
   Genes: pfkB [ECOK1_1844]
   MetaNetX MNXR104664

166. Arginine deiminase, EC 3.5.3.6
   L-Arginine + H2O → L-Citrulline + Ammonium  (cytosol)
   Genes: arcA [ECOK1_4768]
   Rhea 19597, 19598; KEGG R00552; MetaNetX MNXR95941

167. Chitobiose-6-phosphate hydrolase
   Chitobiose-6-phosphate + H2O → N-Acetyl-D-glucosamine 6-phosphate + N-Acetyl-D-glucosamine  (cytosol)
   Genes: chbF [ECOK1_1854]
   MetaNetX MNXR96671 Closed in the default model.

168. L-fucose isomerase, EC 5.3.1.3
   D Arabinose ⇌ D-Ribulose  (cytosol)
   Genes: fucI [ECOK1_3178]
   Rhea 13849, 13852; KEGG R01577; MetaNetX MNXR95909

169. Galactosamine-6-phosphate isomerase
   N Acetyl D galactosamine 6 phosphate → D-Tagatose 6-phosphate  (cytosol)
   Genes: agaI [ECOK1_3565]
   MetaNetX MNXR95235

170. Salicin hydrolase, EC 3.2.1.21
   H2O + Salicin → 2-(Hydroxymethyl)phenol + D-Glucose  (cytosol)
   Genes: ECOK1_1681
   MetaNetX MNXR104263

171. Cellobiose hydrolase, EC 3.2.1.86
   Cellobiose 6 phosphate → D-Glucose 6-phosphate + D-Glucose  (cytosol)
   Genes: ECOK1_1681
   KEGG R06112, R00839; MetaNetX MNXR96758

172. Cellobiose hydrolase, EC 3.2.1.21, 3.2.1.74
   Cellobiose → 2 D-Glucose  (cytosol)
   Genes: ECOK1_1681
   KEGG R00306, R06104; MetaNetX MNXR96241

Genes: tkrA, lyx, amyA, malS, bglA, pcaI, atoA, idnO, kdsD, gutQ, acsA, murQ, nanA, rihC, nagA, adhC, uxaA, aldB, malQ, ECOK1_4597, rpiB, allC, rpe, ECOK1_3637, ECOK1_3636, ECOK1_4706, araA, ECOK1_3257, chbF, ECOK1_2394, ECOK1_0654, dgoK, kdgK, dgoA, dhaK, ECOK1_1352, dhaM, ptsH, ptsI, supH, nfnB, fucI, fucK, ECOK1_3113, fucA, frc, fruK, dkgB, dkgA, suhB, aphA, ECOK1_4052, nagB, agp, garD, ECOK1_4867, ECOK1_4141, maa, wcaK, galK, galM, garL, melA, ECOK1_3163, ECOK1_3162, ECOK1_2320, dlgD, gldA, glcD, glcF, glcE, glpK, deoC, idnK, gntK, uxaC, mak, fumA, lacZ, bglX, hyi, ECOK1_1138, aldA, fucO, idnD, manA, ECOK1_4822, rhaA, mtlD, prpD, prpB, prpC, dmlA, acnB, malZ, malP, ECOK1_3304, uxuA, pflA, pflB, grcA, ECOK1_2689, pfkA, gph, ECOK1_3060, pgm, appA, tdcD, ECOK1_3793, deoB, cpsG, ECOK1_4710, sgbH, pta, ulaF, sgbE, araD, rhaB, rhaD, phnN, rbsK, araB, srlD, uxaB, ddtA, ttdB, tauD, ECOK1_3554, agaY, ECOK1_2324, ECOK1_2325, treC, otsB, otsA, ECOK1_3959, treA, ECOK1_0492, garR, ushA, allD, galE, ulaE, galT, xylA, xylB, pfkB, arcA, agaI, ECOK1_1681

Subsystem: Alternate Carbon Metabolism